Reaction: H2O + Dabcyl-GLRTQSND(Edans)G <-> SND(Edans)G + Dabcyl-GLRTQ (SABIO-RK)

Hepatitis A virus: picornain 3C (EC 3.4.22.28), P08617. Source: High-throughput screening identifies inhibitors of the SARS coronavirus main proteinase (PMID 15489171).
  - Dabcyl-GLRTQSND(Edans)G + H2O => SND(Edans)G + Dabcyl-GLRTQ; inhibited by 5-Chloropyridin-3-yl thiophene-2-carboxylate
  - H2O + Dabcyl-GLRTQSND(Edans)G => Dabcyl-GLRTQ + SND(Edans)G; inhibited by Bis[1,3]thiazolo[4,5-b:5',4'-e]pyridine-2,6-diamine
  - H2O + Dabcyl-GLRTQSND(Edans)G => SND(Edans)G + Dabcyl-GLRTQ; inhibited by 3,4-Dichloro-2-[2-(5-chloro-3-methyl-benzothiophen-2-yl)-2-oxo-ethyl]-2H-furan-5-one